Ethylbenzene degradation in Arabidopsis thaliana
Subsystem of OptFlux repository model AraGEM, a genome-scale metabolic model of Arabidopsis thaliana. It holds 2 reactions and 6 genes.

1. ketose-bisphosphate aldolase class-II family protein, EC 1.1.-.-
   1-Phenylethanol => Acetophenone + 2 e- + 2 H+_c  (cytosol)
   Genes: AT1G18270 or AT3G03330 or IBR1

2. branched chain alpha-keto acid dehydrogenase E2 subunit (din3), EC 2.3.1.16
   Benzoyl acetyl-CoA + CoA_c => S-Benzoate coenzyme A + Acetyl-CoA  (cytosol)
   Genes: PKT4 or PKT3 or KAT5